Regulon: TPP regulon
Species: Bifidobacterium gallicum DSM 20093
Database: RegPrecise 3
Biological process: Thiamine biosynthesis
Effector: Thiamine pyrophosphate
Regulator family: RF00059
Regulog: TPP - Bifidobacteriaceae
Regulator type: RNA regulatory element
Size: 6 genes in 3 operons
Method: comparative genomics reconstruction; positions are relative to the first gene's start codon

Regulated operons:
Operon thiM-thiED
  Element: GAATCAAGCAGGGGG... at -117 (score 48.3)
  thiM (BIFGAL_00330): Hydroxyethylthiazole kinase (EC 2.7.1.50)
  thiED (BIFGAL_00331): Thiamin-phosphate pyrophosphorylase (EC 2.5.1.3) / Phosphomethylpyrimidine kinase (EC 2.7.4.7)
Operon thiP-thiB-thiQ
  Element: AACGCGACACGGGGT... at -235 (score 43.4)
  thiP (BIFGAL_01225): Thiamin ABC transporter, permease protein
  thiB (BIFGAL_01226): Thiamin ABC transporter, substrate-binding component
  thiQ (BIFGAL_01227): Thiamin ABC transporter, ATPase component
Operon ykoE
  Element: CGTCAACCGACACGG... at -271 (score 51.1)
  ykoE (BIFGAL_01797): Substrate-specific component YkoE of thiamin-regulated ECF transporter for HydroxyMethylPyrimidine
